Pathway figure: Genome-based analysis of glycolysis, pentose phosphate pathway, Entner-Doudoroff (ED) pathway, mixed acid fermentation and sugar interconversions (partly)
Paper: Comparative Genomics and Description of Putative Virulence Factors of Melissococcus plutonius, the Causative Agent of European Foulbrood Disease in Honey Bees. Marvin Djukic, et al. Genes (Basel). 2018 Aug;9(8):419. PMC6116112, F8

Caption: Genome-based analysis of glycolysis, pentose phosphate pathway, Entner-Doudoroff (ED) pathway, mixed acid fermentation and sugar interconversions (partly). The reactions are schematized (co-factors, co-substrates, CO2-formation are not shown). Dotted arrows indicate a summary of multiple reactions, which were found to be present in all strains. Gene products are visualized via EC numbers for the catalyzing enzymes. Green blocks indicate strain-specific reactions. Red blocks display all strains missing the respective enzyme. Sugars present in honey and degraded pectin backbones () are visualized in blue. Pyruvate and putative end products are shown in bold. All strains lack a pyruvate-decarboxylase (EC 4.1.1.1), which is part of ethanol fermentation. Additionally, all strains lack a phosphogluconate dehydrogenase (red arrow, EC 4.1.2.12), which is part of the Entner-Doudoroff-pathway.
